Relations of Homo sapiens ALKBH5 in Comparative Toxicogenomics Database, through Pathway Commons
This database curates links between chemicals and genes. Its gene-to-gene pairs are inferred by rule, often only because both genes are linked to the same chemical, so the cited papers may not show a direct effect.

ALKBH5 controls expression of ATP13A3 [PMID 36745568]; CDH1 [PMID 34995009]; ENG [PMID 34995009]; PPARG [PMID 34995009]; VIM [PMID 34995009].
ALKBH5 has its expression controlled by TP53 [PMID 19946333].
ALKBH5 is affected by 4,4'-sulfonyldiphenol [PMID 31601247]; Aflatoxin B2 alpha [PMID 30157460]; Arsenic [PMID 35363433]; Delta(9)-tetrahydrocannabinol [PMID 29691375]; FR900359 [PMID 37730182]; N(alpha)-methyl-L-tryptophan [PMID 31054353]; N-acetyl-L-cysteine [PMID 31004932]; bisphenol A [PMID 31601247, 37567409]; caffeine [PMID 35688186]; cobalt atom [PMID 32827984]; cobalt dichloride [PMID 19320972, 24386269]; coumarin [PMID 35688186]; dioxygen [PMID 34995009]; formaldehyde [PMID 23649840]; fulvestrant [PMID 31601247]; fumonisin B1 [PMID 33496827]; methyl methanesulfonate [PMID 23649840]; ribonucleotide; sodium arsenite [PMID 31004932, 37682722]; sunitinib [PMID 31533062]; thallium(I) acetate [PMID 36745568]; urethane [PMID 28818685].